Transport, Outer Membrane Porin in Escherichia coli str. K-12 substr. W3110 (part 2 of 2)
Subsystem of iY75_1357, a genome-scale metabolic model of Escherichia coli str. K-12 substr. W3110. It holds 271 reactions and 7 genes.

137. Choline transport via diffusion (extracellular to periplasm) (CHLtex)
   Choline [extracellular space] <-> Choline [periplasm]
   Genes: Y7U_RS01230 or Y7U_RS04825 or Y7U_RS07240 or Y7U_RS11575
   Rhea 32753, 32754; MetaNetX MNXR96693

138. GDP transport via diffusion (extracellular to periplasm) (GDPtex)
   GDP [extracellular space] <-> GDP [periplasm]
   Genes: Y7U_RS07240 or Y7U_RS11575 or Y7U_RS04825 or Y7U_RS01230
   MetaNetX MNXR100096

139. Chitobiose transport via diffusion (extracellular to periplasm) (CHTBStex)
   N,N'-diacetylchitobiose [extracellular space] <-> N,N'-diacetylchitobiose [periplasm]
   Genes: Y7U_RS11575 or Y7U_RS04825 or Y7U_RS07240 or Y7U_RS01230
   MetaNetX MNXR138171

140. Methanesulfonate transport via diffusion (extracellular to periplasm) (MSO3tex)
   Methanesulfonate [extracellular space] <-> Methanesulfonate [periplasm]
   Genes: Y7U_RS01230 or Y7U_RS04825 or Y7U_RS07240 or Y7U_RS11575
   MetaNetX MNXR101742

141. Glycerophoglycerol transport via diffusion (extracellular to periplasm) (G3PGtex)
   Glycerophosphoglycerol [extracellular space] <-> Glycerophosphoglycerol [periplasm]
   Genes: Y7U_RS01230 or Y7U_RS04825 or Y7U_RS07240 or Y7U_RS11575
   MetaNetX MNXR99886

142. L-rhamnose transport via diffusion (extracellular to periplasm) (RMNtex)
   L-Rhamnose [extracellular space] <-> L-Rhamnose [periplasm]
   Genes: Y7U_RS11575 or Y7U_RS01230 or Y7U_RS04825 or Y7U_RS07240
   Rhea 34995, 34998; MetaNetX MNXR104042

143. Shikimate transport via diffusion (extracellular to periplasm) (SKMtex)
   Shikimate [extracellular space] <-> Shikimate [periplasm]
   Genes: Y7U_RS01230 or Y7U_RS04825 or Y7U_RS07240 or Y7U_RS11575
   MetaNetX MNXR104394

144. Citrate transport via diffusion (extracellular to periplasm) (CITtex)
   Citrate [extracellular space] <-> Citrate [periplasm]
   Genes: Y7U_RS01230 or Y7U_RS04825 or Y7U_RS07240 or Y7U_RS11575
   Rhea 33184, 33186; MetaNetX MNXR96756

145. Biotin transport via diffusion (extracellular to periplasm) (BTNtex)
   Biotin [extracellular space] <-> Biotin [periplasm]
   Genes: Y7U_RS11575 or Y7U_RS07240 or Y7U_RS01230 or Y7U_RS04825
   Rhea 28459, 28461; MetaNetX MNXR96333

146. Glycero-3-phospho-1-inositol transport via diffusion (extracellular to periplasm) (G3PItex)
   Sn-Glycero-3-phospho-1-inositol [extracellular space] <-> Sn-Glycero-3-phospho-1-inositol [periplasm]
   Genes: Y7U_RS01230 or Y7U_RS04825 or Y7U_RS07240 or Y7U_RS11575
   Rhea 32918, 32917; MetaNetX MNXR99888

147. Glycerophosphserine transport via diffusion (extracellular to periplasm) (G3PStex)
   Glycerophosphoserine [extracellular space] <-> Glycerophosphoserine [periplasm]
   Genes: Y7U_RS01230 or Y7U_RS04825 or Y7U_RS07240 or Y7U_RS11575
   MetaNetX MNXR99893

148. Minocycline transport via diffusion (extracellular to periplasm) (MINCYCtex)
   Minocycline [extracellular space] <-> Minocycline [periplasm]
   Genes: Y7U_RS07240 or Y7U_RS11575 or Y7U_RS04825 or Y7U_RS01230
   Rhea 35168, 35167; MetaNetX MNXR101582

149. Butanesulfonate transport via diffusion (extracellular to periplasm) (BUTSO3tex)
   Butanesulfonate [extracellular space] <-> Butanesulfonate [periplasm]
   Genes: Y7U_RS01230 or Y7U_RS04825 or Y7U_RS07240 or Y7U_RS11575
   MetaNetX MNXR96351

150. Selenite transport via diffusion (extracellular to periplasm) (SLNTtex)
   Selenite [extracellular space] <-> Selenite [periplasm]
   Genes: Y7U_RS07240 or Y7U_RS04825 or Y7U_RS11575 or Y7U_RS01230
   Rhea 34894, 34891; MetaNetX MNXR104325

151. SO2 transport via diffusion (extracellular to periplasm) (SO2tex)
   Sulfur dioxide [extracellular space] <-> Sulfur dioxide [periplasm]
   Genes: Y7U_RS01230 or Y7U_RS04825 or Y7U_RS07240 or Y7U_RS11575
   MetaNetX MNXR104456

152. D-gluconate transport via diffusion (extracellular to periplasm) (GLCNtex)
   D-Gluconate [extracellular space] <-> D-Gluconate [periplasm]
   Genes: Y7U_RS01230 or Y7U_RS04825 or Y7U_RS07240 or Y7U_RS11575
   MetaNetX MNXR100210

153. Butyrate transport via diffusion (extracellular to periplasm) (BUTtex)
   Butyrate (n-C4:0) [extracellular space] <-> Butyrate (n-C4:0) [periplasm]
   Genes: Y7U_RS01230 or Y7U_RS04825 or Y7U_RS07240 or Y7U_RS11575
   MetaNetX MNXR96352

154. Nitrious oxide transport via diffusion (extracellular to periplasm) (N2Otex)
   Nitrous oxide [extracellular space] <-> Nitrous oxide [periplasm]
   Genes: Y7U_RS01230 or Y7U_RS04825 or Y7U_RS07240 or Y7U_RS11575
   MetaNetX MNXR101797

155. Sulfite transport via diffusion (extracellular to periplasm) (SO3tex)
   Sulfite [extracellular space] <-> Sulfite [periplasm]
   Genes: Y7U_RS01230 or Y7U_RS04825 or Y7U_RS07240 or Y7U_RS11575
   MetaNetX MNXR104460

156. Nicotinic acid transport via diffusion (extracellular to periplasm) (NACtex)
   Nicotinate [extracellular space] <-> Nicotinate [periplasm]
   Genes: Y7U_RS01230 or Y7U_RS04825 or Y7U_RS07240 or Y7U_RS11575
   MetaNetX MNXR101808

157. Sulfate transport via diffusion (extracellular to periplasm) (SO4tex)
   Sulfate [extracellular space] <-> Sulfate [periplasm]
   Genes: Y7U_RS01230 or Y7U_RS04825 or Y7U_RS07240 or Y7U_RS11575
   Rhea 34983, 34984; MetaNetX MNXR104469

158. D-glucarate transport via diffusion (extracellular to periplasm) (GLCRtex)
   D-Glucarate [extracellular space] <-> D-Glucarate [periplasm]
   Genes: Y7U_RS01230 or Y7U_RS04825 or Y7U_RS07240 or Y7U_RS11575
   Rhea 28477, 28476; MetaNetX MNXR100222

159. Spermidine transport via diffusion (extracellular to periplasm) (SPMDtex)
   Spermidine [extracellular space] <-> Spermidine [periplasm]
   Genes: Y7U_RS01230 or Y7U_RS04825 or Y7U_RS07240 or Y7U_RS11575
   Rhea 35040, 35039; MetaNetX MNXR104495

160. Glucose 6-phosphate transport via diffusion (extracellular to periplasm) (G6Ptex)
   D-Glucose 6-phosphate [extracellular space] <-> D-Glucose 6-phosphate [periplasm]
   Genes: Y7U_RS01230 or Y7U_RS04825 or Y7U_RS07240 or Y7U_RS11575
   MetaNetX MNXR99915

161. Calcium (Ca+2) transport via diffusion (extracellular to periplasm) (CA2tex), EC 3.6.3.8
   Calcium [extracellular space] <-> Calcium [periplasm]
   Genes: Y7U_RS01230 or Y7U_RS04825 or Y7U_RS07240 or Y7U_RS11575
   Rhea 29671, 29674; MetaNetX MNXR96436

162. D-galactose 1-phosphate transport via diffusion (extracellular to periplasm) (GAL1Ptex)
   Alpha-D-Galactose 1-phosphate [extracellular space] <-> Alpha-D-Galactose 1-phosphate [periplasm]
   Genes: Y7U_RS01230 or Y7U_RS04825 or Y7U_RS07240 or Y7U_RS11575
   MetaNetX MNXR99923

163. Beta D-galactose transport via diffusion (extracellular to periplasm) (GALBDtex)
   Beta D-Galactose [extracellular space] <-> Beta D-Galactose [periplasm]
   Genes: Y7U_RS01230 or Y7U_RS04825 or Y7U_RS07240 or Y7U_RS11575
   MetaNetX MNXR99953

164. L-galactonate transport via diffusion (extracellular to periplasm) (GALCTNLtex)
   L-Galactonate [extracellular space] <-> L-Galactonate [periplasm]
   Genes: Y7U_RS11575 or Y7U_RS07240 or Y7U_RS04825 or Y7U_RS01230
   MetaNetX MNXR99959

165. D-glucuronate 1-phosphate transport via diffusion (extracellular to periplasm) (GLCUR1Ptex)
   D-Glucuronate 1-phosphate [extracellular space] <-> D-Glucuronate 1-phosphate [periplasm]
   Genes: Y7U_RS01230 or Y7U_RS04825 or Y7U_RS07240 or Y7U_RS11575
   MetaNetX MNXR100231

166. Chloride (Cl-1) transport via diffusion (extracellular to periplasm) (CLtex)
   Chloride [extracellular space] <-> Chloride [periplasm]
   Genes: Y7U_RS01230 or Y7U_RS04825 or Y7U_RS07240 or Y7U_RS11575
   Rhea 29823, 29824; MetaNetX MNXR96797

167. D-glucuronat transport via diffusion (extracellular to periplasm) (GLCURtex)
   D-Glucuronate [extracellular space] <-> D-Glucuronate [periplasm]
   Genes: Y7U_RS01230 or Y7U_RS04825 or Y7U_RS07240 or Y7U_RS11575
   MetaNetX MNXR100235

168. CO2 transport via diffusion (extracellular to periplasm) (CO2tex)
   CO2 [extracellular space] <-> CO2 [periplasm]
   Genes: Y7U_RS01230 or Y7U_RS04825 or Y7U_RS07240 or Y7U_RS11575
   MetaNetX MNXR96810

169. CMP transport via diffusion (extracellular to periplasm) (CMPtex)
   CMP [extracellular space] <-> CMP [periplasm]
   Genes: Y7U_RS01230 or Y7U_RS04825 or Y7U_RS07240 or Y7U_RS11575
   MetaNetX MNXR96806

170. Chloramphenicol transport via diffusion (extracellular to periplasm) (CMtex)
   Chloramphenicol [extracellular space] <-> Chloramphenicol [periplasm]
   Genes: Y7U_RS07240 or Y7U_RS11575 or Y7U_RS04825 or Y7U_RS01230
   Rhea 35288, 35290; MetaNetX MNXR96808

171. Glucose transport via diffusion (extracellular to periplasm) (GLCtex_copy1)
   D-Glucose [extracellular space] <-> D-Glucose [periplasm]
   Genes: Y7U_RS01230 or Y7U_RS04825 or Y7U_RS07240 or Y7U_RS11575
   MetaNetX MNXR100188

172. Succinate transport via diffusion (extracellular to periplasm) (SUCCtex)
   Succinate [extracellular space] <-> Succinate [periplasm]
   Genes: Y7U_RS01230 or Y7U_RS04825 or Y7U_RS07240 or Y7U_RS11575
   MetaNetX MNXR104619

173. Cobalt (Co+2) transport via diffusion (extracellular to periplasm) (COBALT2tex)
   Co2+ [extracellular space] <-> Co2+ [periplasm]
   Genes: Y7U_RS01230 or Y7U_RS04825 or Y7U_RS07240 or Y7U_RS11575
   Rhea 28579, 28580; MetaNetX MNXR96821

174. L-glutamine transport via diffusion (extracellular to periplasm) (GLNtex)
   L-Glutamine [extracellular space] <-> L-Glutamine [periplasm]
   Genes: Y7U_RS01230 or Y7U_RS04825 or Y7U_RS07240 or Y7U_RS11575
   MetaNetX MNXR100259

175. Sodium transport via diffusion (extracellular to periplasm) (NAtex)
   Sodium [extracellular space] <-> Sodium [periplasm]
   Genes: Y7U_RS01230 or Y7U_RS04825 or Y7U_RS07240 or Y7U_RS11575
   Rhea 34963, 34966; MetaNetX MNXR101804

176. Sucrose transport transport via diffusion (extracellular to periplasm) (SUCRtex)
   Sucrose [extracellular space] <-> Sucrose [periplasm]
   Genes: Y7U_RS01230 or Y7U_RS04825 or Y7U_RS07240 or Y7U_RS11575
   MetaNetX MNXR104641

177. Sulfoaceate transport via diffusion (extracellular to periplasm) (SULFACtex)
   Sulfoacetate [extracellular space] <-> Sulfoacetate [periplasm]
   Genes: Y7U_RS07240 or Y7U_RS11575 or Y7U_RS01230 or Y7U_RS04825
   MetaNetX MNXR104646

178. Copper (Cu+2) transport via diffusion (extracellular to periplasm) (CU2tex)
   Copper [extracellular space] <-> Copper [periplasm]
   Genes: Y7U_RS11575 or Y7U_RS01230 or Y7U_RS04825 or Y7U_RS07240
   Rhea 28705, 28706; MetaNetX MNXR96951

179. Copper (Cu+1) transport via diffusion (extracellular to periplasm) (CUtex)
   Cu+ [extracellular space] <-> Cu+ [periplasm]
   Genes: Y7U_RS01230 or Y7U_RS04825 or Y7U_RS07240 or Y7U_RS11575
   MetaNetX MNXR96954

180. L-threonine transport via diffusion (extracellular to periplasm) (THRtex)
   L-Threonine [extracellular space] <-> L-Threonine [periplasm]
   Genes: Y7U_RS01230 or Y7U_RS04825 or Y7U_RS07240 or Y7U_RS11575
   Rhea 35022, 35020; MetaNetX MNXR104852

181. Cyanide transport via diffusion (extracellular to periplasm) (CYANtex)
   Hydrogen cyanide [extracellular space] <-> Hydrogen cyanide [periplasm]
   Genes: Y7U_RS01230 or Y7U_RS04825 or Y7U_RS07240 or Y7U_RS11575
   MetaNetX MNXR96957

182. Thymine transport via diffusion (extracellular to periplasm) (THYMtex)
   Thymine [extracellular space] <-> Thymine [periplasm]
   Genes: Y7U_RS04825 or Y7U_RS07240 or Y7U_RS11575 or Y7U_RS01230
   MetaNetX MNXR104853

183. Glycine transport via diffusion (extracellular to periplasm) (GLYtex)
   Glycine [extracellular space] <-> Glycine [periplasm]
   Genes: Y7U_RS01230 or Y7U_RS04825 or Y7U_RS07240 or Y7U_RS11575
   MetaNetX MNXR100371

184. (R)-Propane-1,2-diol transport via diffusion (extracellular to periplasm) (12PPDRtex)
   (R)-Propane-1,2-diol [extracellular space] <-> (R)-Propane-1,2-diol [periplasm]
   Genes: Y7U_RS01230 or Y7U_RS04825 or Y7U_RS07240 or Y7U_RS11575
   MetaNetX MNXR94683

185. (S)-Propane-1,2-diol transport via diffusion (extracellular to periplasm) (12PPDStex)
   (S)-Propane-1,2-diol [extracellular space] <-> (S)-Propane-1,2-diol [periplasm]
   Genes: Y7U_RS01230 or Y7U_RS04825 or Y7U_RS07240 or Y7U_RS11575
   MetaNetX MNXR94684

186. Ammonia transport via diffusion (extracellular to periplasm) (NH4tex)
   Ammonium [extracellular space] <-> Ammonium [periplasm]
   Genes: Y7U_RS01230 or Y7U_RS04825 or Y7U_RS07240 or Y7U_RS11575
   Rhea 28749, 28748; MetaNetX MNXR101950

187. Cyanate transport via diffusion (extracellular to periplasm) (CYNTtex)
   Cyanate [extracellular space] <-> Cyanate [periplasm]
   Genes: Y7U_RS01230 or Y7U_RS04825 or Y7U_RS07240 or Y7U_RS11575
   MetaNetX MNXR96963

188. D-cysteine transport via diffusion (extracellular to periplasm) (CYSDtex)
   D-Cysteine [extracellular space] <-> D-Cysteine [periplasm]
   Genes: Y7U_RS01230 or Y7U_RS04825 or Y7U_RS07240 or Y7U_RS11575
   MetaNetX MNXR96997

189. Trimethylamine N-oxide transport via diffusion (extracellular to periplasm) (TMAOtex)
   Trimethylamine N-oxide [extracellular space] <-> Trimethylamine N-oxide [periplasm]
   Genes: Y7U_RS01230 or Y7U_RS04825 or Y7U_RS07240 or Y7U_RS11575
   MetaNetX MNXR104882

190. GMP transport via diffusion (extracellular to periplasm) (GMPtex)
   GMP [extracellular space] <-> GMP [periplasm]
   Genes: Y7U_RS07240 or Y7U_RS11575 or Y7U_RS01230 or Y7U_RS04825
   MetaNetX MNXR100386

191. Trimethylamine transport via diffusion (extracellular to periplasm) (TMAtex)
   Trimethylamine [extracellular space] <-> Trimethylamine [periplasm]
   Genes: Y7U_RS01230 or Y7U_RS04825 or Y7U_RS07240 or Y7U_RS11575
   MetaNetX MNXR104884

192. 23cAMP transport via diffusion (extracellular to periplasm) (23CAMPtex)
   2',3'-Cyclic AMP [extracellular space] <-> 2',3'-Cyclic AMP [periplasm]
   Genes: Y7U_RS01230 or Y7U_RS04825 or Y7U_RS07240 or Y7U_RS11575
   MetaNetX MNXR94718

193. 23cCMP transport via diffusion (extracellular to periplasm) (23CCMPtex)
   2',3'-Cyclic CMP [extracellular space] <-> 2',3'-Cyclic CMP [periplasm]
   Genes: Y7U_RS01230 or Y7U_RS04825 or Y7U_RS07240 or Y7U_RS11575
   MetaNetX MNXR94720

194. 23cGMP transport via diffusion (extracellular to periplasm) (23CGMPtex)
   2',3'-Cyclic GMP [extracellular space] <-> 2',3'-Cyclic GMP [periplasm]
   Genes: Y7U_RS01230 or Y7U_RS04825 or Y7U_RS07240 or Y7U_RS11575
   MetaNetX MNXR94721

195. 23cUMP transport via diffusion (extracellular to periplasm) (23CUMPtex)
   2',3'-Cyclic UMP [extracellular space] <-> 2',3'-Cyclic UMP [periplasm]
   Genes: Y7U_RS01230 or Y7U_RS04825 or Y7U_RS07240 or Y7U_RS11575
   MetaNetX MNXR94726

196. L-glutamate transport via diffusion (extracellular to periplasm) (GLUtex)
   L-Glutamate [extracellular space] <-> L-Glutamate [periplasm]
   Genes: Y7U_RS01230 or Y7U_RS04825 or Y7U_RS07240 or Y7U_RS11575
   MetaNetX MNXR100301

197. 2,3-diaminopropionate transport via diffusion (23DAPPAtex)
   2,3-diaminopropionate [extracellular space] <-> 2,3-diaminopropionate [periplasm]
   Genes: Y7U_RS01230 or Y7U_RS04825 or Y7U_RS07240 or Y7U_RS11575
   MetaNetX MNXR94728

198. Glyceraldehyde transport via diffusion (extracellular to periplasm) (GLYALDtex)
   D-Glyceraldehyde [extracellular space] <-> D-Glyceraldehyde [periplasm]
   Genes: Y7U_RS01230 or Y7U_RS04825 or Y7U_RS07240 or Y7U_RS11575
   MetaNetX MNXR100311

199. Nickel transport via diffusion (extracellular to periplasm) (NI2tex)
   Nickel [extracellular space] <-> Nickel [periplasm]
   Genes: Y7U_RS01230 or Y7U_RS04825 or Y7U_RS07240 or Y7U_RS11575
   Rhea 29833, 29831; MetaNetX MNXR101958

200. Dihydroxyphenylacetaldehyde transport via diffusion (extracellular to periplasm) (34dhpactex)
   3,4-Dihydroxyphenylacetaldehyde [extracellular space] <-> 3,4-Dihydroxyphenylacetaldehyde [periplasm]
   Genes: Y7U_RS01230 or Y7U_RS04825 or Y7U_RS07240 or Y7U_RS11575
   MetaNetX MNXR94848

201. L-cysteine transport via diffusion (extracellular to periplasm) (CYStex)
   L-Cysteine [extracellular space] <-> L-Cysteine [periplasm]
   Genes: Y7U_RS01230 or Y7U_RS04825 or Y7U_RS07240 or Y7U_RS11575
   Rhea 29655, 29656; MetaNetX MNXR97029

202. 3AMP transport via diffusion (extracellular to periplasm) (3AMPtex)
   3 AMP [extracellular space] <-> 3 AMP [periplasm]
   Genes: Y7U_RS01230 or Y7U_RS04825 or Y7U_RS07240 or Y7U_RS11575
   MetaNetX MNXR94857

203. 3CMP transport via diffusion (extracellular to periplasm) (3CMPtex)
   3 CMP [extracellular space] <-> 3 CMP [periplasm]
   Genes: Y7U_RS01230 or Y7U_RS04825 or Y7U_RS07240 or Y7U_RS11575
   MetaNetX MNXR94861

204. 3GMP transport via diffusion (extracellular to periplasm) (3GMPtex)
   Guanosine 3 phosphate [extracellular space] <-> Guanosine 3 phosphate [periplasm]
   Genes: Y7U_RS04825 or Y7U_RS07240 or Y7U_RS11575 or Y7U_RS01230
   MetaNetX MNXR94868

205. Cytidine transport via diffusion (extracellular to periplasm) (CYTDtex)
   Cytidine [extracellular space] <-> Cytidine [periplasm]
   Genes: Y7U_RS01230 or Y7U_RS04825 or Y7U_RS07240 or Y7U_RS11575
   MetaNetX MNXR97043

206. Trehalose transport via diffusion (extracellular to periplasm) (TREtex)
   Trehalose [extracellular space] <-> Trehalose [periplasm]
   Genes: Y7U_RS01230 or Y7U_RS04825 or Y7U_RS07240 or Y7U_RS11575
   Rhea 17631, 17632; MetaNetX MNXR104933

207. D-lactate transport via diffusion (extracellular to periplasm) (D_LACtex)
   D-Lactate [extracellular space] <-> D-Lactate [periplasm]
   Genes: Y7U_RS01230 or Y7U_RS04825 or Y7U_RS07240 or Y7U_RS11575
   MetaNetX MNXR97840

208. D-tartrate transport via diffusion (extracellular to periplasm) (TARTRDtex)
   D-tartrate [extracellular space] <-> D-tartrate [periplasm]
   Genes: Y7U_RS07240 or Y7U_RS11575 or Y7U_RS01230 or Y7U_RS04825
   Rhea 35199, 35200; MetaNetX MNXR104722

209. Tartrate transport via diffusion (extracellular to periplasm) (TARTRtex)
   L-tartrate [extracellular space] <-> L-tartrate [periplasm]
   Genes: Y7U_RS01230 or Y7U_RS04825 or Y7U_RS07240 or Y7U_RS11575
   MetaNetX MNXR104724

210. Meso-2,6-Diaminoheptanedioate transport via diffusion (extracellular to periplasm) (26DAHtex)
   Meso-2,6-Diaminoheptanedioate [extracellular space] <-> Meso-2,6-Diaminoheptanedioate [periplasm]
   Genes: Y7U_RS01230 or Y7U_RS04825 or Y7U_RS07240 or Y7U_RS11575
   MetaNetX MNXR94741

211. Guanosine transport via diffusion (extracellular to periplasm) (GSNtex)
   Guanosine [extracellular space] <-> Guanosine [periplasm]
   Genes: Y7U_RS01230 or Y7U_RS04825 or Y7U_RS07240 or Y7U_RS11575
   MetaNetX MNXR100433

212. Glutathione (ox) transport via diffusion (extracellular to periplasm) (GTHOXtex)
   Oxidized glutathione [extracellular space] <-> Oxidized glutathione [periplasm]
   Genes: Y7U_RS01230 or Y7U_RS04825 or Y7U_RS07240 or Y7U_RS11575
   MetaNetX MNXR100443

213. 3-hydroxypropionate transport via diffusion (extracellular to periplasm) (3HPPtex)
   3-Hydroxypropanoate [extracellular space] <-> 3-Hydroxypropanoate [periplasm]
   Genes: Y7U_RS07240 or Y7U_RS04825 or Y7U_RS11575 or Y7U_RS01230
   Rhea 34951, 34953; MetaNetX MNXR94904

214. Glycine betaine transport via diffusion (extracellular to periplasm) (GLYBtex)
   Glycine betaine [extracellular space] <-> Glycine betaine [periplasm]
   Genes: Y7U_RS01230 or Y7U_RS04825 or Y7U_RS07240 or Y7U_RS11575
   Rhea 28945, 28944; MetaNetX MNXR100317

215. D-carnitine transport via diffusion (extracellular to periplasm) (CRNDtex)
   D-Carnitine [extracellular space] <-> D-Carnitine [periplasm]
   Genes: Y7U_RS07240 or Y7U_RS11575 or Y7U_RS04825 or Y7U_RS01230
   Rhea 35067, 35068; MetaNetX MNXR96904

216. Glycerol-2-phosphate transport via diffusion (extracellular to periplasm) (GLYC2Ptex)
   Glycerol 2-phosphate [extracellular space] <-> Glycerol 2-phosphate [periplasm]
   Genes: Y7U_RS11575 or Y7U_RS01230 or Y7U_RS04825 or Y7U_RS07240
   MetaNetX MNXR100319

217. L-tryptophan transport via diffusion (extracellular to periplasm) (TRPtex)
   L-Tryptophan [extracellular space] <-> L-Tryptophan [periplasm]
   Genes: Y7U_RS01230 or Y7U_RS04825 or Y7U_RS07240 or Y7U_RS11575
   MetaNetX MNXR104949

218. Thiosulfate transport via diffusion (extracellular to periplasm) (TSULtex)
   Thiosulfate [extracellular space] <-> Thiosulfate [periplasm]
   Genes: Y7U_RS01230 or Y7U_RS04825 or Y7U_RS07240 or Y7U_RS11575
   Rhea 32808, 32810; MetaNetX MNXR104966

219. NMN transport via diffusion (extracellular to periplasm) (NMNtex)
   NMN [extracellular space] <-> NMN [periplasm]
   Genes: Y7U_RS01230 or Y7U_RS04825 or Y7U_RS07240 or Y7U_RS11575
   Rhea 28485, 28483; MetaNetX MNXR101972

220. Taurine transport via diffusion (extracellular to periplasm) (TAURtex)
   Taurine [extracellular space] <-> Taurine [periplasm]
   Genes: Y7U_RS01230 or Y7U_RS04825 or Y7U_RS07240 or Y7U_RS11575
   MetaNetX MNXR104733

221. Glycerol-3-phosphate transport via diffusion (extracellular to periplasm) (GLYC3Ptex)
   Glycerol 3-phosphate [extracellular space] <-> Glycerol 3-phosphate [periplasm]
   Genes: Y7U_RS01230 or Y7U_RS04825 or Y7U_RS07240 or Y7U_RS11575
   Rhea 34969, 34967; MetaNetX MNXR100308

222. L-carnitine transport via diffusion (extracellular to periplasm) (CRNtex)
   L-Carnitine [extracellular space] <-> L-Carnitine [periplasm]
   Genes: Y7U_RS01230 or Y7U_RS04825 or Y7U_RS07240 or Y7U_RS11575
   Rhea 34962, 34960; MetaNetX MNXR96906

223. Glutathione transport via diffusion (extracellular to periplasm) (GTHRDtex)
   Reduced glutathione [extracellular space] <-> Reduced glutathione [periplasm]
   Genes: Y7U_RS01230 or Y7U_RS04825 or Y7U_RS07240 or Y7U_RS11575
   MetaNetX MNXR100449

224. Tetracycline transport via diffusion (extracellular to periplasm) (TTRCYCtex)
   Tetracycline [extracellular space] <-> Tetracycline [periplasm]
   Genes: Y7U_RS07240 or Y7U_RS11575 or Y7U_RS04825 or Y7U_RS01230
   Rhea 35242, 35240; MetaNetX MNXR104976

225. Tungstate transport via diffusion (extracellular to periplasm) (TUNGStex)
   Tungstate [extracellular space] <-> Tungstate [periplasm]
   Genes: Y7U_RS11575 or Y7U_RS07240 or Y7U_RS01230 or Y7U_RS04825
   Rhea 32842, 32841; MetaNetX MNXR104979

226. D-glycerate transport via diffusion (extracellular to periplasm) (GLYCAtex)
   (R)-Glycerate [extracellular space] <-> (R)-Glycerate [periplasm]
   Genes: Y7U_RS01230 or Y7U_RS04825 or Y7U_RS07240 or Y7U_RS11575
   MetaNetX MNXR100323

227. D-Alanine transport via diffusion (extracellular to periplasm) (DALAtex)
   D-Alanine [extracellular space] <-> D-Alanine [periplasm]
   Genes: Y7U_RS01230 or Y7U_RS04825 or Y7U_RS07240 or Y7U_RS11575
   MetaNetX MNXR95702

228. DAMP transport via diffusion (extracellular to periplasm) (DAMPtex)
   DAMP [extracellular space] <-> DAMP [periplasm]
   Genes: Y7U_RS01230 or Y7U_RS04825 or Y7U_RS07240 or Y7U_RS11575
   MetaNetX MNXR97136

229. GTP transport via diffusion (extracellular to periplasm) (GTPtex)
   GTP [extracellular space] <-> GTP [periplasm]
   Genes: Y7U_RS01230 or Y7U_RS04825 or Y7U_RS07240 or Y7U_RS11575
   MetaNetX MNXR100462

230. Nitrite transport via diffusion (extracellular to periplasm) (NO2tex)
   Nitrite [extracellular space] <-> Nitrite [periplasm]
   Genes: Y7U_RS01230 or Y7U_RS04825 or Y7U_RS07240 or Y7U_RS11575
   Rhea 28983, 28986; MetaNetX MNXR101912

231. Cytosine transport via diffusion (extracellular to periplasm) (CSNtex)
   Cytosine [extracellular space] <-> Cytosine [periplasm]
   Genes: Y7U_RS01230 or Y7U_RS04825 or Y7U_RS07240 or Y7U_RS11575
   MetaNetX MNXR96928

232. Nitrate transport via diffusion (extracellular to periplasm) (NO3tex)
   Nitrate [extracellular space] <-> Nitrate [periplasm]
   Genes: Y7U_RS07240 or Y7U_RS01230 or Y7U_RS04825 or Y7U_RS11575
   Rhea 34924, 34926; MetaNetX MNXR101992

233. Thymidine transport via diffusion (extracellular to periplasm) (THMDtex)
   Thymidine [extracellular space] <-> Thymidine [periplasm]
   Genes: Y7U_RS01230 or Y7U_RS04825 or Y7U_RS07240 or Y7U_RS11575
   MetaNetX MNXR104821

234. Tyramine transport via diffusion (extracellular to periplasm) (TYMtex)
   Tyramine [extracellular space] <-> Tyramine [periplasm]
   Genes: Y7U_RS01230 or Y7U_RS04825 or Y7U_RS07240 or Y7U_RS11575
   MetaNetX MNXR104985

235. Phopho-L-tyrosine transport via diffusion (extracellular to periplasm) (TYRPtex)
   Phosphotyrosine [extracellular space] <-> Phosphotyrosine [periplasm]
   Genes: Y7U_RS11575 or Y7U_RS01230 or Y7U_RS04825 or Y7U_RS07240
   MetaNetX MNXR104999

236. 1,5-Diaminopentane transport via diffusion (extracellular to periplasm) (DAPtex)
   1,5-Diaminopentane [extracellular space] <-> 1,5-Diaminopentane [periplasm]
   Genes: Y7U_RS01230 or Y7U_RS04825 or Y7U_RS07240 or Y7U_RS11575
   MetaNetX MNXR97147

237. Thiamine transport via diffusion (extracellular to periplasm) (THMtex)
   Thiamin [extracellular space] <-> Thiamin [periplasm]
   Genes: Y7U_RS01230 or Y7U_RS04825 or Y7U_RS07240 or Y7U_RS11575
   MetaNetX MNXR131128

238. Glycolate transport via diffusion (extracellular to periplasm) (GLYCLTtex)
   Glycolate [extracellular space] <-> Glycolate [periplasm]
   Genes: Y7U_RS01230 or Y7U_RS04825 or Y7U_RS07240 or Y7U_RS11575
   Rhea 29448, 29450; MetaNetX MNXR100333

239. Nitric oxide transport via diffusion (extracellular to periplasm) (NOtex)
   Nitric oxide [extracellular space] <-> Nitric oxide [periplasm]
   Genes: Y7U_RS01230 or Y7U_RS04825 or Y7U_RS07240 or Y7U_RS11575
   MetaNetX MNXR101998

240. Superoxide anion transport via diffusion (extracellular to periplasm) (O2Stex)
   Superoxide anion [extracellular space] <-> Superoxide anion [periplasm]
   Genes: Y7U_RS07240 or Y7U_RS11575 or Y7U_RS01230 or Y7U_RS04825
   MetaNetX MNXR102089

241. Oxygen transport via diffusion (extracellular to periplasm) (O2tex)
   O2 [extracellular space] <-> O2 [periplasm]
   Genes: Y7U_RS01230 or Y7U_RS04825 or Y7U_RS07240 or Y7U_RS11575
   MetaNetX MNXR102090

242. L-tyrosine transport via diffusion (extracellular to periplasm) (TYRtex)
   L-Tyrosine [extracellular space] <-> L-Tyrosine [periplasm]
   Genes: Y7U_RS01230 or Y7U_RS04825 or Y7U_RS07240 or Y7U_RS11575
   MetaNetX MNXR105002

243. Hydrogen peroxide transport via diffusion (external) (H2O2tex)
   Hydrogen peroxide [extracellular space] <-> Hydrogen peroxide [periplasm]
   Genes: Y7U_RS01230 or Y7U_RS04825 or Y7U_RS07240 or Y7U_RS11575
   MetaNetX MNXR98640

244. Phospho-L-threonine transport via diffusion (extracellular to periplasm) (THRPtex)
   L-Threonine O-3-phosphate [extracellular space] <-> L-Threonine O-3-phosphate [periplasm]
   Genes: Y7U_RS01230 or Y7U_RS04825 or Y7U_RS07240 or Y7U_RS11575
   MetaNetX MNXR104845

245. Glycerol transport via diffusion (extracellular to periplasm) (GLYCtex)
   Glycerol [extracellular space] <-> Glycerol [periplasm]
   Genes: Y7U_RS01230 or Y7U_RS04825 or Y7U_RS07240 or Y7U_RS11575
   Rhea 29676, 29678; MetaNetX MNXR100343

246. Octanoate transport via diffusion (extracellular to periplasm) (OCTAtex)
   Octanoate (n-C8:0) [extracellular space] <-> Octanoate (n-C8:0) [periplasm]
   Genes: Y7U_RS01230 or Y7U_RS04825 or Y7U_RS07240 or Y7U_RS11575
   Rhea 29761, 29762; MetaNetX MNXR99126

247. UDP-N-acetyl-D-glucosamine transport via diffusion (extracellular to periplasm) (UACGAMtex)
   UDP-N-acetyl-D-glucosamine [extracellular space] <-> UDP-N-acetyl-D-glucosamine [periplasm]
   Genes: Y7U_RS01230 or Y7U_RS04825 or Y7U_RS07240 or Y7U_RS11575
   MetaNetX MNXR105021

248. H2s transport via diffusion (extracellular to periplasm) (H2Stex)
   Hydrogen sulfide [extracellular space] <-> Hydrogen sulfide [periplasm]
   Genes: Y7U_RS01230 or Y7U_RS04825 or Y7U_RS07240 or Y7U_RS11575
   MetaNetX MNXR100494

249. Decanoate transport via diffusion (extracellular to periplasm) (DCAtex)
   Decanoate (n-C10:0) [extracellular space] <-> Decanoate (n-C10:0) [periplasm]
   Genes: Y7U_RS01230 or Y7U_RS04825 or Y7U_RS07240 or Y7U_RS11575
   MetaNetX MNXR97181

250. DCMP transport via diffusion (extracellular to periplasm) (DCMPtex)
   DCMP [extracellular space] <-> DCMP [periplasm]
   Genes: Y7U_RS01230 or Y7U_RS04825 or Y7U_RS07240 or Y7U_RS11575
   MetaNetX MNXR97186

251. Hydrogen transport via diffusion (extracellular to periplasm) (H2tex)
   Hydrogen [extracellular space] <-> Hydrogen [periplasm]
   Genes: Y7U_RS01230 or Y7U_RS04825 or Y7U_RS07240 or Y7U_RS11575
   MetaNetX MNXR100495

252. LalaDgluMdap (tripeptide) transport via diffusion (extracellular to periplasm) (3PEPTtex)
   L-alanine-D-glutamate-meso-2,6-diaminoheptanedioate [extracellular space] <-> L-alanine-D-glutamate-meso-2,6-diaminoheptanedioate [periplasm]
   Genes: Y7U_RS01230 or Y7U_RS04825 or Y7U_RS07240 or Y7U_RS11575
   MetaNetX MNXR94971

253. 3UMP transport via diffusion (extracellular to periplasm) (3UMPtex)
   3 UMP [extracellular space] <-> 3 UMP [periplasm]
   Genes: Y7U_RS01230 or Y7U_RS04825 or Y7U_RS07240 or Y7U_RS11575
   MetaNetX MNXR94983

254. 4-hydroxyphenylacetaldehyde transport via diffusion (extracellular to periplasm) (4HOXPACDtex)
   4-Hydroxyphenylacetaldehyde [extracellular space] <-> 4-Hydroxyphenylacetaldehyde [periplasm]
   Genes: Y7U_RS01230 or Y7U_RS04825 or Y7U_RS07240 or Y7U_RS11575
   MetaNetX MNXR95017

255. 2-dehydro-3-deoxy-D-gluconate transport via diffusion (extracellular to periplasm) (DDGLCNtex)
   2-Dehydro-3-deoxy-D-gluconate [extracellular space] <-> 2-Dehydro-3-deoxy-D-gluconate [periplasm]
   Genes: Y7U_RS04825 or Y7U_RS07240 or Y7U_RS11575 or Y7U_RS01230
   MetaNetX MNXR138208

256. UDP-N-acetyl-D-galactosamine transport via diffusion (extracellular to periplasm) (UDPACGALtex)
   UDP-N-acetyl-D-galactosamine [extracellular space] <-> UDP-N-acetyl-D-galactosamine [periplasm]
   Genes: Y7U_RS01230 or Y7U_RS04825 or Y7U_RS07240 or Y7U_RS11575
   MetaNetX MNXR105046

257. LalaDgluMdapDala (pentapeptide) transport via diffusion (extracellular to periplasm) (4PEPTtex)
   L-alanine-D-glutamate-meso-2,6-diaminoheptanedioate-D-alanine [extracellular space] <-> L-alanine-D-glutamate-meso-2,6-diaminoheptanedioate-D-alanine [periplasm]
   Genes: Y7U_RS01230 or Y7U_RS04825 or Y7U_RS07240 or Y7U_RS11575
   MetaNetX MNXR95051

258. 3-hydroxycinnamic acid transport via diffusion (extracellular to periplasm) (HCINNMtex)
   3-hydroxycinnamic acid [extracellular space] <-> 3-hydroxycinnamic acid [periplasm]
   Genes: Y7U_RS01230 or Y7U_RS04825 or Y7U_RS07240 or Y7U_RS11575
   MetaNetX MNXR100571

259. DGMP transport via diffusion (extracellular to periplasm) (DGMPtex)
   DGMP [extracellular space] <-> DGMP [periplasm]
   Genes: Y7U_RS01230 or Y7U_RS04825 or Y7U_RS07240 or Y7U_RS11575
   MetaNetX MNXR97322

260. 5-Dehydro-D-gluconate transport via diffusion (extracellular to periplasm) (5DGLCNtex)
   5-Dehydro-D-gluconate [extracellular space] <-> 5-Dehydro-D-gluconate [periplasm]
   Genes: Y7U_RS01230 or Y7U_RS04825 or Y7U_RS11575 or Y7U_RS07240
   MetaNetX MNXR95067

261. Deoxyguanosine transport via diffusion (extracellular to periplasm) (DGSNtex)
   Deoxyguanosine [extracellular space] <-> Deoxyguanosine [periplasm]
   Genes: Y7U_RS01230 or Y7U_RS04825 or Y7U_RS07240 or Y7U_RS11575
   MetaNetX MNXR97324

262. 5-Methylthio-D-ribose transport via proton diffusion (extracellular to periplasm) (5MTRtex)
   5-Methylthio-D-ribose [extracellular space] <-> 5-Methylthio-D-ribose [periplasm]
   Genes: Y7U_RS07240 or Y7U_RS04825 or Y7U_RS11575 or Y7U_RS01230
   Rhea 34955, 34958; MetaNetX MNXR95091

263. UDPgalactose transport via diffusion (extracellular to periplasm) (UDPGALtex)
   UDPgalactose [extracellular space] <-> UDPgalactose [periplasm]
   Genes: Y7U_RS01230 or Y7U_RS04825 or Y7U_RS07240 or Y7U_RS11575
   MetaNetX MNXR105061

264. UDP-D-glucuronate transport via diffusion (extracellular to periplasm) (UDPGLCURtex)
   UDP-D-glucuronate [extracellular space] <-> UDP-D-glucuronate [periplasm]
   Genes: Y7U_RS01230 or Y7U_RS04825 or Y7U_RS07240 or Y7U_RS11575
   MetaNetX MNXR105066

265. Ornithine transport via diffusion (extracellular to periplasm) (ORNtex)
   Ornithine [extracellular space] <-> Ornithine [periplasm]
   Genes: Y7U_RS01230 or Y7U_RS04825 or Y7U_RS07240 or Y7U_RS11575
   MetaNetX MNXR102223

266. Dihydroxyacetone transport via diffusion (extracellular to periplasm) (DHAtex)
   Dihydroxyacetone [extracellular space] <-> Dihydroxyacetone [periplasm]
   Genes: Y7U_RS01230 or Y7U_RS04825 or Y7U_RS07240 or Y7U_RS11575
   MetaNetX MNXR97367

267. Orotate transport via diffusion (extracellular to periplasm) (OROTtex)
   Orotate [extracellular space] <-> Orotate [periplasm]
   Genes: Y7U_RS11575 or Y7U_RS07240 or Y7U_RS04825 or Y7U_RS01230
   MetaNetX MNXR102230

268. UDPglucose transport via diffusion (extracellular to periplasm) (UDPGtex)
   UDPglucose [extracellular space] <-> UDPglucose [periplasm]
   Genes: Y7U_RS01230 or Y7U_RS04825 or Y7U_RS07240 or Y7U_RS11575
   MetaNetX MNXR143086

269. UMP transport via diffusion (extracellular to periplasm) (UMPtex)
   UMP [extracellular space] <-> UMP [periplasm]
   Genes: Y7U_RS04825 or Y7U_RS07240 or Y7U_RS11575 or Y7U_RS01230
   Rhea 27927, 27929; MetaNetX MNXR105127

270. Mercury (Hg+2) transport via diffusion (extracellular to periplasm) (HG2tex)
   Mercury charged 2 [extracellular space] <-> Mercury charged 2 [periplasm]
   Genes: Y7U_RS01230 or Y7U_RS04825 or Y7U_RS07240 or Y7U_RS11575
   Rhea 32815, 32817; MetaNetX MNXR100625

271. H2O transport via diffusion (extracellular to periplasm) (H2Otex)
   H2O [extracellular space] <-> H2O [periplasm]
   Genes: Y7U_RS04965 or ompL [Y7U_RS17680] or Y7U_RS11575 or Y7U_RS01230 or Y7U_RS06920 or Y7U_RS07240 or Y7U_RS04825 (can also be spontaneous)
   Rhea 29668, 29669; MetaNetX MNXR98641